Pathway figure: Detoxification of ammonia in the urea cycle and production of ornithine
Paper: Arginase: A Multifaceted Enzyme Important in Health and Disease. R. William Caldwell, et al. Physiol Rev. 2018 Apr 1;98(2):641-665. PMC5966718, FIGURE 2
Text mining of the figure suggests these Homo sapiens genes: ASL, ASS1, OTC, NOS1, NOS3, NOS2, OAT

Caption: Scheme for the catabolism of l-arginine to l -ornithine/urea or l-citrulline/NO, production of polyamines and anabolism and catabolism of proline. Also shown are the pathway for synthesis of l-arginine from l-glutamine, the reversible pathway between l-ornithine and l-glutamine, and the recycling of l-citrulline into l-arginine. ASL, argininosuccinate lyase; ASS, argininosuccinate synthase; NOS, nitric oxide synthase; OAT; ornithine aminotransferase; ODC, ornithine decarboxylase; OTC, ornithine transcarbamylase. Arginase (top left) is the final enzyme in the urea cycle within the liver, which restarts the cycle through the synthesis of l-citrulline from carbamoyl-phosphate (1) and l-ornithine (2) by OTC (middle). It should be noted that not all of these reactions occur within a given cell. In particular, the urea cycle is independent of the other reactions, i.e., l-arginine produced in the urea cycle is not a substrate for NOS and l-ornithine produced in the urea cycle is not a substrate for OAT or ODC.
